Automatic matches of the figure's words to Homo sapiens gene names (unchecked): CTNNB1, APC, IMPACT

Caption: This figure illustrates the toxicity and management strategies associated with Wnt-directed therapies in cancer treatment. It highlights the Wnt signaling pathway, emphasizing key components such as Wnt ligands, Frizzled receptors, β-catenin, and TCF/LEF, which play crucial roles in cancer progression. Various Wnt-directed therapies are shown, including Wnt inhibitors, β-catenin inhibitors, tankyrase inhibitors, and monoclonal antibodies targeting Wnt receptors. The toxicity profile of these therapies is outlined, detailing both acute and chronic side effects, such as gastrointestinal issues, hematological toxicity, liver toxicity, and their impact on stem cell populations. Management strategies are categorized into pre-therapy, during therapy, and post-therapy phases
Paper: Wnt signaling in cancer: from biomarkers to targeted therapies and clinical translation. Muhammad Tufail, et al. Mol Cancer. 2025;24(NA). PMC11963613, F3
Pathway figure: This figure illustrates the toxicity and management strategies associated with Wnt-directed therapies in cancer treatment
